C1b-C1b:O2b+*-*+S3a:C1c-C1c
KEGG reaction class RC03528 (atom-type changes at the reaction centre, the different atoms and the matched atoms)

[Substrate-product pairs]
- O-Phospho-L-serine / S-Sulfo-L-cysteine

[Reactions]
- O-Phospho-L-serine + Thiosulfate <=> S-Sulfo-L-cysteine + Orthophosphate (R12092)

[Pathways]
- Cysteine and methionine metabolism (rn00270)
- Metabolic pathways (rn01100)

[Orthologs]
- S-sulfo-L-cysteine synthase (3-phospho-L-serine-dependent) [EC:2.8.5.1] (K22847)
